Regulated entity: STAR
Type: protein
Organism: Homo sapiens
Identifier: P49675
Protein name: Steroidogenic acute regulatory protein, mitochondrial

Curated causal relations that act on it:
CEBPA (CCAAT/enhancer-binding protein alpha) increases the expression of STAR by transcriptional regulation.
  Evidence (PMID 18583320; Homo sapiens, endometrial stromal cell): Electrophoretic mobility shift assay demonstrated that this region of the StAR promoter was bound by C/EBPalpha, C/EBPbeta, and CREB. Forced expression of either C/EBPalpha or C/EBPbeta alone was sufficient to up-regulate StAR promoter activity whereas PGE(2) was needed to induce StAR promoter activity in CREB-overexpressed cells.

CEBPB (CCAAT/enhancer-binding protein beta) increases the expression of STAR by transcriptional regulation.
  Evidence (PMID 18583320; Homo sapiens, endometrial stromal cell): Electrophoretic mobility shift assay demonstrated that this region of the StAR promoter was bound by C/EBPalpha, C/EBPbeta, and CREB. Forced expression of either C/EBPalpha or C/EBPbeta alone was sufficient to up-regulate StAR promoter activity whereas PGE(2) was needed to induce StAR promoter activity in CREB-overexpressed cells.

CLOCK/BMAL1 (complex: ARNTL, CLOCK) increases the expression of STAR by transcriptional regulation.
  Evidence (PMID 17431006; Coturnix japonica, ovarian follicle): One such gene was identified, encoding steroidogenic acute regulatory protein (StAR), which showed 24-h changes in expression in the F1 follicle coinciding with those of Per2. Evidence that StAR gene expression is clock driven was obtained by showing that its 5' flanking region contains E-box enhancers that bind to CLOCK/BMAL1 heterodimers to activate gene transcription

FOS (Protein c-Fos) increases the expression of STAR by transcriptional regulation.
  Evidence (PMID 19022561; Homo sapiens): We found that both SF1 and LRH1 can transcriptionally cooperate with the AP-1 family members c-JUN and c-FOS, known to be associated with enhanced proliferation of endometrial carcinoma cells, to further enhance activation of the STAR, HSD3B2, and CYP19A1 PII promoters.

JUN (Transcription factor Jun) increases the expression of STAR by transcriptional regulation (indirect).
  Evidence (PMID 19022561; Homo sapiens): We found that both SF1 and LRH1 can transcriptionally cooperate with the AP-1 family members c-JUN and c-FOS, known to be associated with enhanced proliferation of endometrial carcinoma cells, to further enhance activation of the STAR, HSD3B2, and CYP19A1 PII promoters.

NR5A1 (Steroidogenic factor 1) increases the expression of STAR by transcriptional regulation.
  Evidence (PMID 19022561; Homo sapiens): We found that both SF1 and LRH1 can transcriptionally cooperate with the AP-1 family members c-JUN and c-FOS, known to be associated with enhanced proliferation of endometrial carcinoma cells, to further enhance activation of the STAR, HSD3B2, and CYP19A1 PII promoters.
  Evidence (PMID 19237537; Homo sapiens): The in vivo existence of an SF-1 corepressor complex consisting of DAX-1, RNF31, and SMRT at the steroidogenic promoters of the human StAR and CYP19 genes. We demonstrate that RNF31 is necessary for the stable association of the DAX-1 corepressor complex with chromatin-bound SF-1, thereby inhibiting the recruitment of coactivators and Pol II and controlling basal transcription levels of SF-1 target genes.

NR5A2 (Nuclear receptor subfamily 5 group A member 2) increases the expression of STAR by transcriptional regulation (indirect).
  Evidence (PMID 19022561; Homo sapiens, endometrial cancer cell line): We found that both SF1 and LRH1 can transcriptionally cooperate with the AP-1 family members c-JUN and c-FOS, known to be associated with enhanced proliferation of endometrial carcinoma cells, to further enhance activation of the STAR, HSD3B2, and CYP19A1 PII promoters.

LONP1 (Lon protease homolog, mitochondrial) destabilizes STAR by cleavage.
  Evidence (PMID 17579211; Rattus norvegicus, granulosa cell): Turnover of mitochondrial steroidogenic acute regulatory (StAR) protein by Lon protease: the unexpected effect of proteasome inhibitors

FOXL2 (Forkhead box protein L2) represses the expression of STAR by transcriptional regulation (indirect).
  Evidence (PMID 21862621; Homo sapiens): We previously demonstrated that FOXL2 is a transcriptional repressor of the steroidogenic acute regulatory (StAR), P450SCC (CYP11A), P450aromatase (CYP19), and cyclin D2 (CCND2) genes, markers of ovarian follicle proliferation and differentiation.